Decrease, Smoothend relocation and activation
Key event 2044, AOP-Wiki

Level of organisation: Cellular
Cell type: cell
Component: process protein localization to cilium (GO:0061512), object smoothened (PR:000015288), action decreased
Upstream events: Antagonism, Smoothened receptor
Downstream events: Decrease, GLI1/2 translocation to nucleus
Taxa (evidence): Vertebrates
Life stages: All life stages, Embryo
Sex: Unspecific

Part of:
- Antagonism of Smoothened receptor leading to orofacial clefting (AOP 460, as key event)

How it works:
The Smoothened (SMO) receptor is Class F G protein coupled receptor involved in signal transduction of the Sonic Hedgehog (SHH) pathway. It includes distinct functional groups including ligand binding pockets, cysteine rich domain (CRD), transmembrane helix (TM), extracellular loop (ECL), intracellular loop (ICL), and a carboxyl-terminal tail (C-term tail) (Arensdorf, Marada et al. 2016). SMO signaling is dependent upon its relocation to a subcellular location. This relocation occurs in the primary cilium (PC) in vertebrates (Huangfu and Anderson 2005). Relocation of SMO to the PC typically occurs within ~20 minutes of agonist stimulation (Arensdorf, Marada et al. 2016).
In the absence of SHH ligand, the Patched (PTCH) receptor suppresses the activation of SMO. When HH ligand binds to PTCH, suppression on SMO is released and SMO can relocate, accumulate, and signal to intracellular effectors (Denef, Neubüser et al. 2000, Rohatgi and Scott 2007). It has been shown that SMO localization to the tip of the primary cilia is essential for the SHH signaling cascade in vertebrates (Corbit, Aanstad et al. 2005, Rohatgi, Milenkovic et al. 2007, Rohatgi, Milenkovic et al. 2009). This relocation then leads to signaling to effectors resulting in the activation of the GLI transcription factors and the subsequent induction of HH target gene expression (Alexandre, Jacinto et al. 1996, Von Ohlen and Hooper 1997). The exact mechanism through which PTCH and SMO interact is not known.
While we know that entry to the cilia is tightly controlled, the exact mechanism of SMO ciliary trafficking is not fully understood. The PC is separated from the plasma membrane by the ciliary pockets and the transition zone which function together to regulate the movement of lipids and proteins in and out of the organelle (Goetz, Ocbina et al. 2009, Rohatgi and Snell 2010). The SHH receptor PTCH contains a ciliary localization sequence in its’ carboxy tail. Localization of PTCH to the PC is essential for inhibition of SMO as deletion of the CLS in PTCH prevents PTCH localization as well as inhibition of SMO (Kim, Hsia et al. 2015) (53). SMO also contains a CLS, but only accumulates in the PC upon ligand binding (Corbit, Aanstad et al. 2005). The entry of SMO into the PC is thought to occur either laterally through the ciliary pockets or internally via recycling endosomes (Milenkovic, Scott et al. 2009). Once inside the PC, SMO can diffuse freely, however it will usually accumulate in specific locations depending upon its’ activation state. Inactive SMO will accumulate more at the base of the PC while active SMO will accumulate in the tip of the PC (Milenkovic, Weiss et al. 2015).

How it is measured or detected:
- Fluorescent proteins can be used tag SMO, cilia and the plasma membrane to determine if SMO has relocated to the cilia (Filipova, Diaz Garcia et al. 2020).
- Fluorescent binding assay can be used to verify if a compound binds to SMO (Chen, Taipale et al. 2002).
- Cell lines can be engineered to express Myc-tagged SMO. This gives a user friendly readout of SMO activation. (Corbit, Aanstad et al. 2005).

Taxonomic applicability:
- Sex- SMO and cilia are present in both male and females and differences in gene expression has not been demonstrated.
- Life stages- The Hedgehog pathway is a major pathway in embryonic development.
- Taxonomic-SMO relocation to the tip of primary cilia occurs in vertebrates Huangfu and Anderson 2005)

References:
Alexandre, C., A. Jacinto and P. W. Ingham (1996). "Transcriptional activation of hedgehog target genes in Drosophila is mediated directly by the cubitus interruptus protein, a member of the GLI family of zinc finger DNA-binding proteins." Genes Dev 10(16): 2003-2013.
Arensdorf, A. M., S. Marada and S. K. Ogden (2016). "Smoothened Regulation: A Tale of Two Signals." Trends Pharmacol Sci 37(1): 62-72.
Chen, J. K., J. Taipale, M. K. Cooper and P. A. Beachy (2002). "Inhibition of Hedgehog signaling by direct binding of cyclopamine to Smoothened." Genes Dev 16(21): 2743-2748.
Corbit, K. C., P. Aanstad, V. Singla, A. R. Norman, D. Y. R. Stainier and J. F. Reiter (2005). "Vertebrate Smoothened functions at the primary cilium." Nature 437(7061): 1018-1021.
Denef, N., D. Neubüser, L. Perez and S. M. Cohen (2000). "Hedgehog induces opposite changes in turnover and subcellular localization of patched and smoothened." Cell 102(4): 521-531.
Filipova, A., D. Diaz Garcia, J. Dvorak, S. Filip, M. Jelicova and Z. Sinkorova (2020). "Simple Detection of Primary Cilia by Immunofluorescence." J Vis Exp(159).
Goetz, S. C., P. J. Ocbina and K. V. Anderson (2009). "The primary cilium as a Hedgehog signal transduction machine." Methods Cell Biol 94: 199-222.
Huangfu, D. and K. V. Anderson (2005). "Cilia and Hedgehog responsiveness in the mouse." Proc Natl Acad Sci U S A 102(32): 11325-11330.
Kim, J., E. Y. Hsia, A. Brigui, A. Plessis, P. A. Beachy and X. Zheng (2015). "The role of ciliary trafficking in Hedgehog receptor signaling." Sci Signal 8(379): ra55.
Milenkovic, L., M. P. Scott and R. Rohatgi (2009). "Lateral transport of Smoothened from the plasma membrane to the membrane of the cilium." J Cell Biol 187(3): 365-374.
Milenkovic, L., L. E. Weiss, J. Yoon, T. L. Roth, Y. S. Su, S. J. Sahl, M. P. Scott and W. E. Moerner (2015). "Single-molecule imaging of Hedgehog pathway protein Smoothened in primary cilia reveals binding events regulated by Patched1." Proc Natl Acad Sci U S A 112(27): 8320-8325.
Rohatgi, R., L. Milenkovic, R. B. Corcoran and M. P. Scott (2009). "Hedgehog signal transduction by Smoothened: pharmacologic evidence for a 2-step activation process." Proc Natl Acad Sci U S A 106(9): 3196-3201.
Rohatgi, R., L. Milenkovic and M. P. Scott (2007). "Patched1 regulates hedgehog signaling at the primary cilium." Science 317(5836): 372-376.
Rohatgi, R. and M. P. Scott (2007). "Patching the gaps in Hedgehog signalling." Nat Cell Biol 9(9): 1005-1009.
Rohatgi, R. and W. J. Snell (2010). "The ciliary membrane." Curr Opin Cell Biol 22(4): 541-546.
Von Ohlen, T. and J. E. Hooper (1997). "Hedgehog signaling regulates transcription through Gli/Ci binding sites in the wingless enhancer." Mech Dev 68(1-2): 149-156.